Reaction: 7,9,12-Decaketide intermediate 1 + NADPH + H+ <=> 7,9,12-Decaketide intermediate 2 + NADP+
KEGG reaction R09263

Equation
7,9,12-Decaketide intermediate 1 + NADPH + H+ <=> 7,9,12-Decaketide intermediate 2 + NADP+

Compounds
- NADPH (C00005, C21H30N7O17P3)
- NADP+ (C00006, C21H29N7O17P3)
- H+ (C00080, H)
- 7,9,12-Decaketide intermediate 1 (C18330, C20H21O10SR)
- 7,9,12-Decaketide intermediate 2 (C18331, C20H23O10SR)

Substrate-product pairs
- NADPH / NADP+ (RC00001)
- 7,9,12-Decaketide intermediate 1 / 7,9,12-Decaketide intermediate 2 (RC00144)

Pathways
- Biosynthesis of type II polyketide backbone (map01056)
- Metabolic pathways (map01100)
- Biosynthesis of secondary metabolites (map01110)

Modules
- Type II polyketide backbone biosynthesis, acyl-CoA + malonyl-CoA => polyketide (M00778)

Enzymes
- (EC 1.1.1.-)

Orthologs
- ketoreductase (actIII, oxyJ, K12420)

Comment
- ketoreductase, SnoaD
